KRT18P33 (Homo sapiens): relations recorded in Comparative Toxicogenomics Database

KRT18P33 is affected by benzo[a]pyrene [PMID 26238291].